A biochemical reaction

Equation
Protein N6,N6-dimethyl-L-lysine + 2 2-Oxoglutarate + 2 Oxygen <=> Protein lysine + 2 Succinate + 2 Formaldehyde + 2 CO2

Compounds
* Oxygen (C00007, O2)
* CO2 (C00011, CO2)
* 2-Oxoglutarate (C00026, C5H6O5)
* Succinate (C00042, C4H6O4)
* Formaldehyde (C00067, CH2O)
* Protein lysine (C02188, C7H13N3O2R2)
* Protein N6,N6-dimethyl-L-lysine (C05545, C9H17N3O2R2)

Substrate-product pairs
* Formaldehyde / Protein N6,N6-dimethyl-L-lysine (RC00185)
* Protein lysine / Protein N6,N6-dimethyl-L-lysine (RC03038)

Name of this reaction: protein-N6,N6-dimethyl-L-lysine,2-oxoglutarate:oxygen oxidoreductase
KEGG reaction R10056

Enzymes
* [histone H3]-dimethyl-L-lysine36 demethylase (EC 1.14.11.27)
* [histone H3]-dimethyl-L-lysine9 demethylase (EC 1.14.11.65)

Orthologs
* F-box and leucine-rich repeat protein 10/11 (FBXL10_11, KDM2, K10276): human KDM2A, KDM2B; budding yeast JHD1

Comment
* two-step reaction (see R09510+R09511)

Cross-references
* RHEA: 10787 42035
